LMF1
Organism: Homo sapiens
Identifier: Q96S06
Protein name: Lipase maturation factor 1

Regulation collected from pathway and interaction resources:
- AR (Androgen receptor) regulates transcription of LMF1 [HTRIdb; PMID 20610535]
- E2F4 (Transcription factor E2F4) regulates transcription of LMF1 [HTRIdb; PMID 17531812]
- NR1I2 (Nuclear receptor subfamily 1 group I member 2) induces transcription of LMF1 [HTRI, HTRIdb, DoRothEA confidence D; PMID 19129222]

Intercellular roles and location: intracellular, transmembrane